Organism: Mus musculus
Source: PhosphoSitePlus regulatory sites

Modified sites with a known effect (1):
- S1020 phosphorylation: DGIIDFTsGSELLIT | domain Myosin_TH1 | function: protein stabilization; molecular association, regulation | process: cell cycle regulation; transcription, induced | other binding: DNA (induced) | PMID 24901984

Protein: Myo1c (myosin IC)
Protein type: Actin-binding; Contractile; Lipid-binding; Motility/polarity/chemotaxis; Motor; Nucleolus
UniProt: Q9WTI7-3
